Organism: Pecten maximus (King scallop) (Pilgrim's clam)

Member: Cytochrome c oxidase subunit 1, gene COI, UniProt Q96000, EC 7.1.1.9
  4 Fe(II)-[cytochrome c] + O2 + 8 H(+)(in) => 4 Fe(III)-[cytochrome c] + 2 H2O + 4 H(+)(out) [RHEA:11436]
  Cofactors: heme, Cu cation
  Location: Mitochondrion inner membrane; Multi-pass membrane protein
  Evidence for the pathway: by similarity

Pathway: oxidative phosphorylation (energy metabolism) in Pecten maximus (King scallop) (Pilgrim's clam).
